# VanR - Oceanospirillales/Alteromonadales

Organism: Oceanospirillales/Alteromonadales
Source: RegPrecise 3
Regulator type: Transcription factor
Regulation mode: repressor
Genomes: Chromohalobacter salexigens DSM 3043 (3 genes); Marinomonas sp. MWYL1 (3 genes)
Most common sites: ATTGGATCCAAT, TTTGGATCCAAA, GTTGGATCCAAA, TTTGGATCCAAC, TATGCATCAAAT, AATGGATCCAAT

Regulated gene orthologs, most conserved first:
- vanR (Transcriptional regulator for ferulate or vanillate catabolism, GntR family): 2 of 2 genomes (Csal_0345, Mmwyl1_1295)
- vanA (Vanillate O-demethylase oxygenase subunit (EC 1.14.13.82)): 2 of 2 genomes (Csal_0344, Mmwyl1_1296)
- vanB (Vanillate O-demethylase oxidoreductase (EC 1.14.13.-)): 2 of 2 genomes (Csal_0343, Mmwyl1_1297)

Biological process: Vanillate utilization
Effector: Vanillate
Regulator family: GntR/Others
